MNXR182447: (S)-2,3,4,5-tetrahydropyridine-2,6-dicarboxylate:NAD(P)+ oxidoreductase

Reaction: (4S)-4-hydroxy-2,3,4,5-tetrahydro-(2S)-dipicolinate (MNXM1137653) = (S)-2,3-dihydrodipicolinate (MNXM807) + H2O (WATER)
Not balanced or not checked.
Compounds:
- (4S)-4-hydroxy-2,3,4,5-tetrahydro-(2S)-dipicolinate (MNXM1137653; seedM:cpd30769)
- (S)-2,3-dihydrodipicolinate (MNXM807; chebi:30620), C7H5NO4, charge -2, SMILES O=C([O-])C1=N[C@H](C(=O)[O-])CC=C1
- H2O (WATER; mnx:WATER), H2O, charge 0, SMILES [H]O[H]
EC numbers: 4.2.1.-

The same reaction in each source database:
- ModelSEED rxn37731 ((S)-2,3,4,5-tetrahydropyridine-2,6-dicarboxylate:NAD(P)+ oxidoreductase; (4S)-4-hydroxy-2,3,4,5-tetrahydro-(2S)-dipicolinate dehydratase; RXN-13462.c): (4S)-4-hydroxy-2,3,4,5-tetrahydro-(2S)-dipicolinate = H2O + Dihydrodipicolinate
